Relations between molecules in a Homo sapiens pathway from NCI Pathway Interaction Database.
Pathway Commons derived these pairs by rule from the database's reactions. Any PMIDs belong to those reactions, and may not test the pair.

Ca ++ affects MAPK1, MAPK3 [PMID 1330321, 7898932, 7992057, 8223433, 8226933, 8248196 and 72 more].
GTP affects MAPK1, MAPK3 [PMID 1330321, 7898932, 7992057, 8223433, 8226933, 8248196 and 68 more]; ROCK1 [PMID 8641286, 9482732, 10364236, 10769020, 11336673, 11779461 and 14 more].
sphingosine 1-phosphate affects MAPK1, MAPK3 [PMID 1330321, 7898932, 7992057, 8223433, 8226933, 8248196 and 71 more]; RHOA [PMID 9831565, 9854026, 11094076, 11150298, 12588974, 12689593 and 9 more].
AGT changes the state of CASR [PMID 8063817, 11355880, 18065418, 18331727]; CDH1 [PMID 2349235, 9628900, 10201395, 10202138, 11355880, 12370292]; CDH2 [PMID 1639850, 1837087, 2762814, 3780667, 7885471, 9655503 and 3 more]; CTNNA1, CTNND1 [PMID 1639850, 1837087, 2349235, 2762814, 3780667, 7885471 and 8 more]; CTNNB1 [PMID 1639850, 1837087, 2762814, 3780667, 7885471, 9628900 and 7 more]; JUP [PMID 1639850, 1837087, 2349235, 2762814, 3780667, 7885471 and 5 more]; RHOA [PMID 9029085, 9600933, 10779358, 11355880, 11443056, 11777936 and 13 more].
CDKN1A changes the state of CCNE1; CDK2 [PMID 10548110, 11340163, 22178396].
PTP4A1 changes the state of CCNA2 [PMID 14643450]; CDKN1A, RAC1, RHOC; RHOA [PMID 9854026, 11094076, 12588974, 12761884, 15240112, 16540666].
PTP4A2 changes the state of CDKN1A.
PTP4A3 changes the state of CASR [PMID 8063817, 11355880, 18065418]; CDH1 [PMID 2349235, 9628900, 10201395, 10202138, 11355880, 12370292]; CDH2 [PMID 1639850, 1837087, 2762814, 3780667, 7885471, 9655503 and 3 more]; CTNNA1, CTNND1 [PMID 1639850, 1837087, 2349235, 2762814, 3780667, 7885471 and 8 more]; CTNNB1 [PMID 1639850, 1837087, 2762814, 3780667, 7885471, 9628900 and 7 more]; JUP [PMID 1639850, 1837087, 2349235, 2762814, 3780667, 7885471 and 5 more]; RAC1, RHOC; RHOA [PMID 9029085, 9600933, 9854026, 10779358, 11094076, 11355880 and 19 more].
RHOA changes the state of MAPK1, MAPK3 [PMID 1330321, 7898932, 7992057, 8223433, 8226933, 8248196 and 70 more]; ROCK1 [PMID 8641286, 9482732, 10364236, 10769020, 11336673, 11779461 and 14 more].
RHOC changes the state of ROCK1 [PMID 11779461, 15121866, 15247219, 15509575, 17459003].
Each of CDH1, RHOA controls phosphorylation of MAPK1, MAPK3 [PMID 1330321, 7898932, 7992057, 8223433, 8226933, 8248196 and 68 more].
PTP4A3 controls phosphorylation of BCAR1 [PMID 11355880]; ITGB1; MAPK1, MAPK3 [PMID 1330321, 7898932, 7992057, 8223433, 8226933, 8248196 and 68 more].
SRC controls phosphorylation of PTP4A1 [PMID 8196618].
EGR1 controls expression of PTP4A1.
Each of AGT, PTP4A3 catalyses a step that precedes the step catalysed by CDH2, CTNNA1, CTNNB1, CTNND1, JUP [PMID 11228159, 11355880, 11466312, 15247242].
Each of AGT, PTP4A3 controls transport of the chemical Ca ++ [PMID 11355880].
Found in complexes with one another: ATF5, PTP4A1.
Found in complexes with one another: PTP4A1, TUBA1B.
Found in complexes with one another: ITGA1, PTP4A3.
Found in complexes with one another: PTP4A3, TUBA1B.
Found in complexes with one another: PTP4A2, RABGGTB.
Found in complexes with one another: RABGGTA, RABGGTB [PMID 12702202, 14681455].
Found in complexes with one another: CCNE1, CDK2 [PMID 8560263, 14681455, 15838514, 17409098].

Genes (30): AGT, ATF5, BCAR1, CASR, CCNA2, CCNE1, CDH1, CDH2, CDK2, CDKN1A, CTNNA1, CTNNB1, CTNND1, EGR1, ITGA1, ITGB1, JUP, MAPK1, MAPK3, PTP4A1, PTP4A2, PTP4A3, RABGGTA, RABGGTB, RAC1, RHOA, RHOC, ROCK1, SRC, TUBA1B
Small molecules (3): Ca ++; GTP; sphingosine 1-phosphate

Pathway: Signaling events mediated by PRL